d,d-T80-prallethrin
Xenopus laevis, Comparative Toxicogenomics Database, MeSH C055818

Interactions in context:
- d,d-T80-prallethrin inhibits the reaction [[6-fluorotestosterone co-treated with Norgestrel] binds to and results in increased activity of AR.L protein] (PMID 33049310)
- d,d-T80-prallethrin binds to and results in decreased activity of ESR1.L protein (PMID 33049310)
